Caption: Mechanistic pathways implicated in the human studies of ventilator-induced diaphragmatic dysfunction in critically ill patients. Diaphragmatic inactivity induced by mechanical ventilation is associated with an increased generation of reactive oxygen species (ROS) and a downregulation of the Akt pathway. This leads to increased proteolysis in the diaphragm via activation of the caspase, calpain, ubiquitin-proteasome, and lysosomal-autophagic pathways. In addition, downregulation of the Akt pathway also inhibits protein synthesis (dotted line). Collectively, all of the above contribute to atrophy and injury of diaphragmatic muscle fibers, resulting in functional impairment of the diaphragm. Akt-P, phosphorylated (activated) form of protein kinase B.
Paper: Clinical review: Ventilator-induced diaphragmatic dysfunction - human studies confirm animal model findings!. Samir Jaber, et al. Crit Care. 2011;15(2):206-206. PMC3219309, F1
Pathway figure: Mechanistic pathways implicated in the human studies of ventilator-induced diaphragmatic dysfunction in critically ill patients
